Cholesterol, HDL
Gobiocypris rarus, Comparative Toxicogenomics Database, MeSH D008076

Effects on cell and tissue processes:
- [bisphenol A affects cholesterol metabolic process] which affects the abundance of Cholesterol, HDL, in Testis (PMID 34678657)
